Drug: Sulfiram (INN)
KEGG drug D08545
Also called: Monosulfiram; Tetmosol (TN)

## Properties
  Formula: C10H20N2S3
  Exact mass: 264.0789
  Mol weight: 264.48

## Efficacy
  Scabicide

## Cross-references
  CAS: 95-05-6
  PubChem: 96025230
  LigandBox: D08545
  J-GLOBAL: J90.658A
